Organism: Chromohalobacter israelensis (strain ATCC BAA-138 / DSM 3043 / CIP 106854 / NCIMB 13768 / 1H11) (Chromohalobacter salexigens)

Sub-pathway: 7,8-dihydroneopterin triphosphate from GTP
Step 1 of 1: GTP cyclohydrolase 1, gene folE (Csal_2294), UniProt Q1QV64, EC 3.5.4.16
  GTP + H2O = 7,8-dihydroneopterin 3'-triphosphate + formate + H(+) [RHEA:17473]
  Evidence for the pathway: by sequence model
Step 1 of 1: GTP cyclohydrolase FolE2, gene folE2 (Csal_0191), UniProt Q1R153, EC 3.5.4.16
  GTP + H2O = 7,8-dihydroneopterin 3'-triphosphate + formate + H(+) [RHEA:17473]
  Evidence for the pathway: by sequence model

Pathway: 7,8-dihydroneopterin triphosphate biosynthesis (cofactor biosynthesis) in Chromohalobacter israelensis (strain ATCC BAA-138 / DSM 3043 / CIP 106854 / NCIMB 13768 / 1H11) (Chromohalobacter salexigens).
